MNXR117854: RXN-13010.c

Reaction: NADH + H(+) + docosapentaenoyl-2-enoyl [acp] = NAD(+) + a docosapentaenoyl [acp]
Mass and charge balanced.
Compounds:
- NADH (MNXM10; chebi:57945), C21H27N7O14P2, charge -2, SMILES NC(=O)C1=CN([C@@H]2O[C@H](COP(=O)([O-])OP(=O)([O-])OC[C@H]3O[C@@H](N4C=NC5=C4N=CN=C5N)[C@H](O)[C@@H]3O)[C@@H](O)[C@H]2O)C=CC1
- H(+) (MNXM1; mnx:PROTON), H, charge 1, SMILES [H+]
- docosapentaenoyl-2-enoyl [acp] (MNXM97508; metacycM:DOCOSAPENTAENOYL-2-ENOYL-ACP), C36H55N3O9PS*2, charge -1, SMILES [*]N[C@@H](COP(=O)([O-])OCC(C)(C)[C@@H](O)C(=O)NCCC(=O)NCCSC(=O)/C=C/CCC/C=C\C/C=C/C/C=C/C/C=C/C/C=C\CC)C([*])=O
- NAD(+) (MNXM8; chebi:57540), C21H26N7O14P2, charge -1, SMILES NC(=O)C1=CC=C[N+]([C@@H]2O[C@H](COP(=O)([O-])OP(=O)([O-])OC[C@H]3O[C@@H](N4C=NC5=C4N=CN=C5N)[C@H](O)[C@@H]3O)[C@@H](O)[C@H]2O)=C1
- a docosapentaenoyl [acp] (MNXM97434; metacycM:DOCOSAPENTAENOYL-ACP), C36H57N3O9PS*2, charge -1, SMILES [*]N[C@@H](COP(=O)([O-])OCC(C)(C)[C@@H](O)C(=O)NCCC(=O)NCCSC(=O)CCCCC/C=C\C/C=C\C/C=C\C/C=C\C/C=C\CC)C([*])=O
EC numbers: 1.3.1; 1.3.1.-

The same reaction in each source database:
- MetaCyc RXN-13010: docosapentaenoyl-2-enoyl [acp] + NADH + H+ = a docosapentaenoyl [acp] + NAD+
- ModelSEED rxn23314 (RXN-13010.c): NADH + H+ + DOCOSAPENTAENOYL-2-ENOYL-ACP = NAD + DOCOSAPENTAENOYL-ACP
